Organism: Homo sapiens
Source: TRRUST v2
Content: regulatory links found by sentence-based text mining and checked by hand

Activated targets (1):
- KLK3 (kallikrein related peptidase 3): PMID 20432434

Targets, direction not stated (1):
- PCK2 (phosphoenolpyruvate carboxykinase 2, mitochondrial): PMID 11522779

Transcription factor: SRCAP (Snf2 related CREBBP activator protein)
